SynGO synapse annotation of Celsr3
GO-CAM causal activity model. Organism: Mus musculus.
Rationale: Figure 1B: superresolution microscopy (3D-STORM) showed that Celsr3 colocalized with both presynaptic marker Bassoon and postsynaptic marker PSD-95. Based on the known transmembrane topology of this protein, "integral component of ... membrane" term was selected. As also depicted by authors in Figure 1C.. Experimental description: M&M: "Hippocampi were dissected from E18.5 mice, and hippocampal neuron culture was performed as previously described" antibody: rabbit anti-Celsr3 (generated in the Zou laboratory)
Gene products: Celsr3

Annotated activities:
1. activity of Celsr3 [immunodetection assay, super-resolution microscopy: PMID 34407949]
   occurs in: postsynaptic density membrane (part of glutamatergic synapse (part of hippocampal formation)) [PMID 34407949]